Complex: Neuronal nicotinic acetylcholine receptor complex, alpha4-beta4
Organism: Gallus gallus
Complex Portal accession: CPX-221
Also called: neuronal nicotinic acetylcholine-gated receptor complex; neuronal nicotinic acetylcholine-gated receptor-channel complex; ionotropic acetylcholine receptor complex; neuronal acetylcholine receptor; alpha4-beta4; neuronal nicotinic acetylcholine-gated ion channel complex; neuronal nicotinic cholinergic receptor complex, alpha4-beta4; neuronal nicotinic acetylcholine-gated cation channel complex
Assembly: Heteropentamer

A ligand-gated ion channel receptor complex that is sensitive to endogenous achetylcholine and exogenous nicotinic agents. Ligand binding causes a conformational change of the receptor resulting in the formation of a pore that is permeable to Na+ and/or Ca2+ (inward) and K+ (outward) thereby depolarising the neuron. Mediates fast, short-lived synaptic transmission of neurotransmitters. Upregulated by pro-inflammatory cytokines, like TNF-alpha.

Properties: Pentamer with probable stoichiometry of 2:3 or 3:2. The alpha subunit always supplies the ‘plus’-side of the ligand binding interface and determines ligand affinity whilst any subunit can supply the ‘minus’-binding side which determines ligand selectivity. At least two ligand binding sides are present. Each subunit has four transmembrane domains and the transmembrane domains 2 line the channel influencing channel conductance and ion selectivity. Signal sequences guide cotranslational assembly in the ER membrane. Palmitoylation of cysteine residues during assembly influence cell-specific expression on the plasma membrane. N-linked, NH2-terminal glycosylation is required for insertion into the plasma membrane. Phosphorylation of the cytoplasmic loop regulates assembly, expression and function. MW ~290 kD for pentamer.

Gene Ontology: nicotinic acetylcholine-gated receptor-channel complex (GO:0005892); acetylcholine-gated cation channel activity (GO:0022848); acetylcholine binding (GO:0042166); membrane depolarization (GO:0051899)

Components:
- CHRNA4 processed chain (Neuronal acetylcholine receptor subunit alpha-4, UniProt P09482-PRO_0000000355)
- CHRNB4 processed chain (Neuronal acetylcholine receptor subunit beta-4 (Fragment), UniProt P26153-PRO_0000000392)

Ligands: acetylcholine (CHEBI:15355); nicotine (CHEBI:18723)
Evidence: biological system reconstruction evidence based on orthology evidence used in manual assertion (ECO:0005544)
References: PMID 10353988, PMID 19481063, PMID 20566638, PMID 19126755, PMID 25460185